CERS2, ceramide synthase 2 (Homo sapiens)

Lipid-related gene in the LIPID MAPS Proteome Database (LMP003177). Gene ID 29956. UniProt Q96G23.

Synonyms: L3; LASS2; SP260; TMSG1
Map Location: 1q21.3
Summary: This gene encodes a protein that has sequence similarity to yeast longevity assurance gene 1. Mutation or overexpression of the related gene in yeast has been shown to alter yeast lifespan. The human protein may play a role in the regulation of cell growth. Alternatively spliced transcript variants encoding the same protein have been described. [provided by RefSeq, Jul 2008]
Function: Suppresses the growth of cancer cells. May be involved in sphingolipid synthesis.
Similarity: Contains 1 homeobox DNA-binding domain.
Similarity: Contains 1 TLC (TRAM/LAG1/CLN8) domain.
Subcellular Location: Nucleus membrane {ECO
Subunit: Interacts with ATP6V0C, ASGR1, ASGR2 and SLC22A1/OCT1. Interacts with ELOV1, HSD17B12 and TECR.
Tissue Specificity: Expressed in kidney, liver, brain, heart, placenta and lung.
Reactome pathways: Sphingolipid de novo biosynthesis
GO function: DNA binding (IEA); sphingosine N-acyltransferase activity (IEA)
GO process: ceramide biosynthetic process (IEA); small molecule metabolic process (TAS); sphingolipid biosynthetic process (TAS); sphingolipid metabolic process (TAS)
GO component: endoplasmic reticulum (IDA); endoplasmic reticulum membrane (TAS); integral component of membrane (IEA); membrane (IDA); nuclear membrane (IDA)
Domains: Homeobox domain; Homeodomain-like; Longevity assurance, LAG1/LAC1; TRAM/LAG1/CLN8 homology domain